FMN biosynthesis in Methanococcus maripaludis (strain C5 / ATCC BAA-1333)

Class: Cofactor biosynthesis

Sub-pathway: FMN from riboflavin (CTP route)
Step 1 of 1: Riboflavin kinase, gene ribK (MmarC5_1492), UniProt A4G005, EC 2.7.1.161
  riboflavin + CTP = CDP + FMN + H(+) [RHEA:25021]
  Cofactors: Mg(2+)
  Function: Catalyzes the CTP-dependent phosphorylation of riboflavin (vitamin B2) to form flavin mononucleotide (FMN).
  Evidence for the pathway: by sequence model
